Reaction: H+ + NADPH + O2 + Dehydroabietadienal <-> 2 H2O + NADP+ + Dehydroabietic acid (SABIO-RK)

Pinus taeda: abietadienol hydroxylase (EC 1.14.14.145), CYP720B1 (Q50EK6). Source: Loblolly pine abietadienol/abietadienal oxidase PtAO (CYP720B1) is a multifunctional, multisubstrate cytochrome P450 monooxygenase (PMID 15911762).
  O2 + H+ + NADPH + Dehydroabietadienal => NADP+ + H2O + Dehydroabietic acid; tissue sapling; rate law Michaelis-Menten; recombinant; pH 7.6, 30 °C; concentration(NADPH) 0.0001 M, concentration(Dehydroabietadienal) 1.8e-07 to 3.6e-05 M, Vmax 6.317e-09 ± 3.333e-10 mol s^-1 g^-1, Km(Dehydroabietadienal) 6e-07 ± 2e-07 M, concentration(unknown compound) 0.1 mg/ml